# Atropine oxide hydrochloride (USAN)
KEGG drug D03011
Also called: Genatropine hydrochloride

## Properties
Formula: C17H23NO4. HCl
Exact mass: 341.1394
Mol weight: 341.83

## Efficacy
Muscarinic acetylcholine receptor antagonist

## Pathways of the targets
Neuroactive ligand-receptor interaction (hsa04080)
Cholinergic synapse (hsa04725)

## Classification
Target-based classification of drugs > G Protein-coupled receptors > Rhodopsin family > Acetylcholine (muscarinic) > CHRM

## Comment
Tropane derivative
Chemical structure group: DG01243

## Cross-references
CAS: 4574-60-1
PubChem: 17397167
LigandBox: D03011
NIKKAJI: J300.528C
